Candidate Homo sapiens genes, from OCR of the figure and alias matching: BCL10, NAMPT, SIRT1

Caption: The proposed Nampt pathway in cardiac myocytes under stresses
Paper: Nicotinamide phosphoribosyltransferase regulates cell survival through NAD+ synthesis in cardiac myocytes. Chiao-Po Hsu, et al. Circ Res. ;105(5):481-491. PMC2765790, F7
Pathway figure: Nicotinamide phosphoribosyltransferase regulates cell survival through NAD+ synthesis in cardiac myocytes
